NAD biosynthesis in an organism that the file does not name
Subsystem of OptFlux repository model iFF708, a genome-scale metabolic model of an organism that the file does not name. It holds 14 reactions.

reaction | equation | compartment | EC | gene rule | PMID
U99_: Aspartate oxidase | L-aspartate [cytosol] + FAD [mitochondria] => FADH2 [mitochondria] + iminoaspartate [cytosol] | several | - | - | -
U100_: Quinolate synthase | iminoaspartate + glycerone phosphate => phosphate + quinolinate | cytosol | - | - | -
QPT1_1: Nicotinate-nucleotide pyrophosphorylase [carboxylating] | 5-phospho-alpha-D-ribose 1-diphosphate + quinolinate => nicotinate D-ribonucleotide + diphosphate + CO2 | cytosol | - | - | -
NMA1_1: Nicotinamide-nucleotide adenylyltransferase 1 | nicotinate D-ribonucleotide + ATP => deamido-NAD(+) + diphosphate | cytosol | - | - | -
QNS1_1: Glutamine-dependent NAD(+) synthetase | deamido-NAD(+) + ATP + NH3 => diphosphate + NAD(+) + AMP | cytosol | - | - | -
YEF1_1: ATP-NADH kinase | ATP + NAD(+) => ADP + NADP(+) | cytosol | - | - | -
U101_: NADP phosphatase | NADP(+) => phosphate + NAD(+) | cytosol | - | - | -
POS5_1: NADH kinase POS5, mitochondrial | ATP + NAD(+) => ADP + NADP(+) | cytosol | - | - | -
U102_: NAD+ nucleosidase | NAD(+) => 5-deoxy-D-ribofuranos-5-yl-ADP + nicotinamide | cytosol | - | - | -
PNC1_1: Nicotinamidase | nicotinamide <=> nicotinate + NH3 | cytosol | - | - | -
NPT1_1: Nicotinate phosphoribosyltransferase | nicotinate + 5-phospho-alpha-D-ribose 1-diphosphate => nicotinate D-ribonucleotide + diphosphate | cytosol | - | - | -
UTR1_1: NAD(+) kinase | ATP + NAD(+) => ADP + NADP(+) | cytosol | - | - | -
U104_: Purine-nucleoside phosphorylase | guanosine + phosphate <=> guanine + alpha-D-ribose 1-phosphate | cytosol | - | - | -
U103_: Purine-nucleoside phosphorylase | adenosine + phosphate <=> adenine + alpha-D-ribose 1-phosphate | cytosol | - | - | -